Organism: Salmonella gallinarum (strain 287/91 / NCTC 13346)

Sub-pathway: isopentenyl diphosphate from 1-deoxy-D-xylulose 5-phosphate
Step 2 of 6: 2-C-methyl-D-erythritol 4-phosphate cytidylyltransferase, gene ispD (SG2833), UniProt B5RDQ3, EC 2.7.7.60
  2-C-methyl-D-erythritol 4-phosphate + CTP + H(+) = 4-CDP-2-C-methyl-D-erythritol + diphosphate [RHEA:13429]
  Function: Catalyzes the formation of 4-diphosphocytidyl-2-C-methyl-D-erythritol from CTP and 2-C-methyl-D-erythritol 4-phosphate (MEP).
  Evidence for the pathway: by sequence model
Step 3 of 6: 4-diphosphocytidyl-2-C-methyl-D-erythritol kinase, gene ispE (SG1338), UniProt B5R921, EC 2.7.1.148
  4-CDP-2-C-methyl-D-erythritol + ATP = 4-CDP-2-C-methyl-D-erythritol 2-phosphate + ADP + H(+) [RHEA:18437]
  Evidence for the pathway: by sequence model
Step 4 of 6: 2-C-methyl-D-erythritol 2,4-cyclodiphosphate synthase, gene ispF (SG2832), UniProt B5RDQ2, EC 4.6.1.12
  4-CDP-2-C-methyl-D-erythritol 2-phosphate = 2-C-methyl-D-erythritol 2,4-cyclic diphosphate + CMP [RHEA:23864]
  Cofactors: a divalent metal cation
  Function: Involved in the biosynthesis of isopentenyl diphosphate (IPP) and dimethylallyl diphosphate (DMAPP), two major building blocks of isoprenoid compounds. Catalyzes the conversion of 4-diphosphocytidyl-2-C-methyl-D-erythritol 2-phosphate (CDP-ME2P) to 2-C-methyl-D-erythritol 2,4-cyclodiphosphate (ME-CPP) with a corresponding release of cytidine 5-monophosphate (CMP).
  Evidence for the pathway: by sequence model
Step 5 of 6: 4-hydroxy-3-methylbut-2-en-1-yl diphosphate synthase (flavodoxin), gene ispG (SG2558), UniProt B5RCZ2, EC 1.17.7.3
  (2E)-4-hydroxy-3-methylbut-2-enyl diphosphate + oxidized [flavodoxin] + H2O + 2 H(+) = 2-C-methyl-D-erythritol 2,4-cyclic diphosphate + reduced [flavodoxin] [RHEA:43604]
  Cofactors: [4Fe-4S] cluster
  Function: Converts 2C-methyl-D-erythritol 2,4-cyclodiphosphate (ME-2,4cPP) into 1-hydroxy-2-methyl-2-(E)-butenyl 4-diphosphate.
  Evidence for the pathway: by sequence model
Step 6 of 6: 4-hydroxy-3-methylbut-2-enyl diphosphate reductase, gene ispH (SG0052), UniProt B5RG84, EC 1.17.7.4
  isopentenyl diphosphate + 2 oxidized [2Fe-2S]-[ferredoxin] + H2O = (2E)-4-hydroxy-3-methylbut-2-enyl diphosphate + 2 reduced [2Fe-2S]-[ferredoxin] + 2 H(+) [RHEA:24488]
  dimethylallyl diphosphate + 2 oxidized [2Fe-2S]-[ferredoxin] + H2O = (2E)-4-hydroxy-3-methylbut-2-enyl diphosphate + 2 reduced [2Fe-2S]-[ferredoxin] + 2 H(+) [RHEA:24825]
  Cofactors: [4Fe-4S] cluster
  Function: Catalyzes the conversion of 1-hydroxy-2-methyl-2-(E)-butenyl 4-diphosphate (HMBPP) into a mixture of isopentenyl diphosphate (IPP) and dimethylallyl diphosphate (DMAPP). Acts in the terminal step of the DOXP/MEP pathway for isoprenoid precursor biosynthesis.
  Evidence for the pathway: by sequence model

Pathway: isopentenyl diphosphate biosynthesis via DXP pathway (isoprenoid biosynthesis) in Salmonella gallinarum (strain 287/91 / NCTC 13346).
